Complex: U4atac/U6atac small nuclear ribonucleoprotein complex
Organism: Homo sapiens
Complex Portal accession: CPX-26500
Also called: U4atac/U6atac di-snRNP complex
Assembly: Heterotrimer

Minor spliceosome pre-catalytic complex. The minor spliceosome catalyses the removal of an atypical (U12) class of eukaryotic precursor-mRNA (pre-mRNA) introns and is thought to excise approximately 1 in 300 introns in human pre-mRNA. U12 introns constitute roughly 0.5% of all introns, and are recognizable by their non-consensus AT-AC termini as well as a high degree of conservation at the 5' splice site. U12-dependent introns are thought to be evolutionarily ancient but absent in many species including model organisms such as Caenorhabditis elegans and Saccharomyces cerevisiae. The minor spliceosome contains several specific low-abundance snRNPs, including U11, U12, U4atac, U6atac and the common U5 snRNP also present in the major spliceosome. U12-type intron containing genes are mainly related to information processing functions, including DNA replication and repair, transcription, RNA processing, and translation, but can also be found in genes related to cytoskeletal organization, vesicular transport, and voltage-gated ion channel activity. U4atac/U6atac snRNP (this complex) is the functional analogue of the major spliceosome's U4/U6 snRNP (CPX-26418). U4atac/U6atac di-snRNPs associate with U5 snRNPs (CPX-26421) to form a 25S U4atac/U6atac.U5 trimeric complex which associates with pre-mRNA and undergoes several structural rearrangements before forming a catalytically active spliceosome.

Properties: Ribonucleoprotein complex that contains an extensively base paired U4atac and U6atac snRNAs, U4atac-associated heptameric ring of Sm proteins, a U6atac-associated heptameric ring with Lsm2-8 proteins, as well as several proteins that are unique to the U4atac snRNP or U6atac snRNPs. Some of these proteins remain associated with the U4atac/U6atac snRNA while the U4atac snRNP is free or assembled into a series of spliceosomal complexes.

Gene Ontology: mRNA splicing, via spliceosome (GO:0000398); spliceosomal tri-snRNP complex assembly (GO:0000244); RNA exonuclease activity (GO:0004532); U4atac/U6atac snRNP (GO:0071002); spliceosomal complex (GO:0005681)

Components:
the complex U4atac small nuclear ribonucleoprotein complex (CPX-26495), 1 copy
the complex U6atac small nuclear ribonucleoprotein complex (CPX-26499), 1 copy
PRPF31 (U4/U6 small nuclear ribonucleoprotein Prp31, UniProt Q8WWY3), 1 copy

All protein subunits: LSM2, LSM3, LSM4, LSM5, LSM6, LSM7, LSM8, PRPF3, PRPF31, PRPF4, SART3, SNRPB, SNRPD1, SNRPD2, SNRPD3, SNRPE, SNRPF, SNRPG, SNU13
Reactome: R-HSA-71983
Evidence: biological system reconstruction evidence based on inference from background scientific knowledge used in manual assertion (ECO:0005547)
References: PMID 29367453, PMID 17412961, PMID 18567812, PMID 14749385, PMID 11971955, PMID 38484052